Pathway figure: Schematic showing the signaling pathway of miR-125a-3p- Fyn–NRP1 interaction by TNFA in DPSCs
Paper: MicroRNA-125a-3p participates in odontoblastic differentiation of dental pulp stem cells by targeting Fyn. Jihua Wang, et al. Cytotechnology. 2020 Feb;72(1):69-79. PMC7002700, F5
Candidate Homo sapiens genes, from OCR of the figure and alias matching: NRP1, FYN, CTNNB1, DSPP

Caption: Schematic showing the signaling pathway of miR-125a-3p- Fyn–NRP1 interaction by TNF-α in DPSCs. As the rickets progress, the inflammatory stimuli increase, the expression of miR-125a-3p decreases, the expression of Fyn increases, and the interaction between NRP1 and FYN is promoted, resulting in the original differentiation-promoting effect being masked. Instead, NRP1-FYN is formed. Complex, interaction promotes downstream NF-κB signaling activation, further enlarges inflammatory response, inhibits dentin differentiation of DPSCs
